iEKO11_1354: Nucleotide Salvage Pathway
Organism: Escherichia coli KO11FL
140 reactions and 77 genes.

reaction | equation | compartment | EC | gene rule | PMID
2',3'-cyclic-nucleotide phosphodiesterase (UMP) (periplasm) | 2',3'-Cyclic UMP + H2O -> 3 UMP + H+ | periplasm | 3.1.4.16 | EKO11_4095 | -
3'-nucleotidase (UMP) (periplasm) | 3 UMP + H2O -> Phosphate + Uridine | periplasm | 3.1.3.6 | EKO11_4095 | -
2',3'-cyclic-nucleotide phosphodiesterase (CMP) (periplasm) | 2',3'-Cyclic CMP + H2O -> 3 CMP + H+ | periplasm | 3.1.4.16 | EKO11_4095 | -
3'-nucleotidase (CMP) (periplasm) | 3 CMP + H2O -> Cytidine + Phosphate | periplasm | 3.1.3.6 | EKO11_4095 | -
2',3'-cyclic-nucleotide phosphodiesterase (AMP) (periplasm) | 2',3'-Cyclic AMP + H2O -> 3 AMP + H+ | periplasm | 3.1.4.16 | EKO11_4095 | -
3'-nucleotidase (AMP) (periplasm) | 3 AMP + H2O -> Adenosine + Phosphate | periplasm | 3.1.3.6 | EKO11_4095 | -
2',3'-cyclic-nucleotide phosphodiesterase (GMP) (periplasm) | 2',3'-Cyclic GMP + H2O -> Guanosine 3 phosphate + H+ | periplasm | 3.1.4.16 | EKO11_4095 | -
3'-nucleotidase (GMP) (periplasm) | Guanosine 3 phosphate + H2O -> Guanosine + Phosphate | periplasm | 3.1.3.6 | EKO11_4095 | -
Adenylate kinase | AMP + ATP <-> 2 ADP | cytosol | 2.7.4.3 | EKO11_3373 | -
Adentylate kinase (GTP) | AMP + GTP <-> ADP + GDP | cytosol | 2.7.4.10, 2.7.4.4 | EKO11_3373 | -
Adenylate cyclase | ATP -> CAMP + Diphosphate | cytosol | 4.6.1.1 | EKO11_4553 | -
3',5'-cyclic-nucleotide phosphodiesterase | CAMP + H2O -> AMP + H+ | cytosol | 3.1.4.53, 3.1.4.17 | EKO11_2331 | -
ADPribose diphosphatase | ADPribose + H2O -> AMP + 2 H+ + Alpha-D-Ribose 5-phosphate | cytosol | 3.6.1.13 | EKO11_0348 or EKO11_0684 | -
ATP amine hydrolysis (spontaneous) | ATP + H2O + H+ -> ITP + Ammonium | cytosol | 3.5.4.17, 3.5.4.18 | none (spontaneous) | -
Adentylate kinase (ITP) | AMP + ITP <-> ADP + IDP | cytosol | - | EKO11_3373 | -
Nucleoside-triphosphatase (ITP) | H2O + ITP -> H+ + IDP + Phosphate | cytosol | 3.6.1.5 | EKO11_4148 or EKO11_3919 | -
Nucleoside triphosphate pyrophosphorylase (itp) | H2O + ITP -> H+ + IMP + Diphosphate | cytosol | 3.6.1.8, 3.6.1.-, 3.6.1.9 | EKO11_0774 | -
5'-nucleotidase (IMP) | H2O + IMP -> Inosine + Phosphate | cytosol | 3.1.3.5, 3.1.3.99 | EKO11_1025 | -
Inosine hydrolase | H2O + Inosine -> Hypoxanthine + D-Ribose | cytosol | 3.2.2.8, 3.2.2.2, 3.2.2.1 | EKO11_3883 | -
Hypoxanthine dehydrogenase | H2O + Hypoxanthine + NAD+ -> H+ + NADH + Xanthine | cytosol | 1.17.1.4 | EKO11_0865 and EKO11_0864 and EKO11_0863 | -
Xanthine dehydrogenase | H2O + NAD+ + Xanthine -> H+ + NADH + Urate | cytosol | 1.17.1.4 | EKO11_0865 and EKO11_0864 and EKO11_0863 | -
Xanthine phosphoribosyltransferase | 5-Phospho-alpha-D-ribose 1-diphosphate + Xanthine -> Diphosphate + Xanthosine 5'-phosphate | cytosol | 2.4.2.8, 2.4.2.22 | EKO11_3569 | -
5'-nucleotidase (XMP) | H2O + Xanthosine 5'-phosphate -> Phosphate + Xanthosine | cytosol | 3.1.3.5 | EKO11_1025 | -
Xanthosine hydrolase | H2O + Xanthosine -> D-Ribose + Xanthine | cytosol | 3.2.2.1 | EKO11_3883 | -
Purine-nucleoside phosphorylase (Xanthosine) | Phosphate + Xanthosine <-> Alpha-D-Ribose 1-phosphate + Xanthine | cytosol | 2.4.2.1, 2.4.2.- | xapA | -
Purine-nucleoside phosphorylase (Adenosine) | Adenosine + Phosphate <-> Adenine + Alpha-D-Ribose 1-phosphate | cytosol | 2.4.2.1 | EKO11_3930 | -
Adenine deaminase | Adenine + H2O + H+ -> Hypoxanthine + Ammonium | cytosol | 3.5.4.2 | EKO11_0038 | -
Hypoxanthine phosphoribosyltransferase (Hypoxanthine) | Hypoxanthine + 5-Phospho-alpha-D-ribose 1-diphosphate -> IMP + Diphosphate | cytosol | 2.4.2.8 | EKO11_3569 or EKO11_3791 | -
Purine-nucleoside phosphorylase (Inosine) | Inosine + Phosphate <-> Hypoxanthine + Alpha-D-Ribose 1-phosphate | cytosol | 2.4.2.15, 2.4.2.1 | EKO11_3930 | -
Purine-nucleoside phosphorylase (Deoxyinosine) | Deoxyinosine + Phosphate <-> 2-Deoxy-D-ribose 1-phosphate + Hypoxanthine | cytosol | 2.4.2.1, 2.4.2.4 | EKO11_3930 | -
Deoxyuridine phosphorylase | Deoxyuridine + Phosphate <-> 2-Deoxy-D-ribose 1-phosphate + Uracil | cytosol | 2.4.2.3, 2.4.2.1, 2.4.2.4, 2.4.2.2 | EKO11_3932 or EKO11_3930 | -
Purine-nucleoside phosphorylase (Deoxyadenosine) | Deoxyadenosine + Phosphate <-> 2-Deoxy-D-ribose 1-phosphate + Adenine | cytosol | 2.4.2.1 | EKO11_3930 | -
Purine-nucleoside phosphorylase (Deoxyguanosine) | Deoxyguanosine + Phosphate <-> 2-Deoxy-D-ribose 1-phosphate + Guanine | cytosol | 2.4.2.1, 2.4.2.4 | EKO11_3930 | -
Thymidine phosphorylase | Phosphate + Thymidine <-> 2-Deoxy-D-ribose 1-phosphate + Thymine | cytosol | 2.4.2.4, 2.4.2.2 | EKO11_3932 | -
Guanine deaminase | Guanine + H2O + H+ -> Ammonium + Xanthine | cytosol | 3.5.4.3 | EKO11_0848 | -
Guanine phosphoribosyltransferase | Guanine + 5-Phospho-alpha-D-ribose 1-diphosphate -> GMP + Diphosphate | cytosol | 2.4.2.8, 2.4.2.7, 2.4.2.22 | EKO11_3569 or EKO11_3791 | -
Guanylate kinase (GMP:ATP) | ATP + GMP <-> ADP + GDP | cytosol | 2.7.4.8 | EKO11_0075 | -
5'-nucleotidase (GMP) | GMP + H2O -> Guanosine + Phosphate | cytosol | 3.1.3.5 | EKO11_1025 | -
Guanosine kinase | ATP + Guanosine -> ADP + GMP + H+ | cytosol | 2.7.1.73 | EKO11_3370 | -
Purine-nucleoside phosphorylase (Guanosine) | Guanosine + Phosphate <-> Guanine + Alpha-D-Ribose 1-phosphate | cytosol | 2.4.2.15, 2.4.2.1 | EKO11_3930 | -
Pyrimidine-nucleoside phosphorylase (uracil) | Phosphate + Uridine <-> Alpha-D-Ribose 1-phosphate + Uracil | cytosol | 2.4.2.3, 2.4.2.2 | EKO11_4526 | -
Dihydrouracil dehydrogenase (NAD) | 5,6-dihydrouracil + NAD+ <-> H+ + NADH + Uracil | cytosol | 1.3.1.1 | EKO11_1607 and EKO11_1608 | -
Pyrimidine oxygenase | H+ + NADH + O2 + Uracil -> NAD+ + Ureidoacrylate peracid | cytosol | - | EKO11_2818 and EKO11_2823 | -
Peroxyureidoacrylate hydrolase | H2O + Ureidoacrylate peracid -> Carbamate + H+ + Peroxyaminoacrylate | cytosol | 3.5.1.110 | EKO11_2819 | -
Carbamate deaminase | Carbamate + 2 H+ -> CO2 + Ammonium | cytosol | 4.2.1.104, 3.5.1.110 | none (spontaneous) | -
Peroxyaminoacrylate reductase | NADH + Peroxyaminoacrylate -> 3-Aminoacrylate + H2O + NAD+ | cytosol | - | EKO11_2820 | -
3-aminoacrylate hydrolase | 3-Aminoacrylate + H2O + H+ -> Malonate semialdehyde + Ammonium | cytosol | 3.5.1.- | EKO11_2821 | -
Malonic semialdehyde reductase | H+ + Malonate semialdehyde + NADPH -> 3-Hydroxypropanoate + NADP+ | cytosol | 1.1.1.298, 1.1.1.- | EKO11_2822 or EKO11_2270 | -
Uracil phosphoribosyltransferase | 5-Phospho-alpha-D-ribose 1-diphosphate + Uracil -> Diphosphate + UMP | cytosol | 2.4.2.9 | EKO11_1236 | -
5'-nucleotidase (UMP) | H2O + UMP -> Phosphate + Uridine | cytosol | 3.1.3.5 | EKO11_1025 or EKO11_3941 | -
Uridine kinase (GTP:Uridine) | GTP + Uridine -> GDP + H+ + UMP | cytosol | 2.7.1.48 | EKO11_1727 | -
UMP kinase | ATP + UMP <-> ADP + UDP | cytosol | 2.7.4.4, 2.7.4.22, 2.7.4.14 | EKO11_2920 or EKO11_3747 | -
Adenine phosphoribosyltransferase | Adenine + 5-Phospho-alpha-D-ribose 1-diphosphate -> AMP + Diphosphate | cytosol | 2.4.2.8, 2.4.2.7 | EKO11_3378 | -
Insosine kinase | ATP + Inosine -> ADP + H+ + IMP | cytosol | 2.7.1.73 | EKO11_3370 | -
CMP nucleosidase | CMP + H2O -> Cytosine + Alpha-D-Ribose 5-phosphate | cytosol | 3.2.2.10 | - | -
Cytosine deaminase | Cytosine + H2O + H+ -> Ammonium + Uracil | cytosol | 3.5.4.1 | EKO11_3505 | -
AMP nucleosidase | AMP + H2O -> Adenine + Alpha-D-Ribose 5-phosphate | cytosol | 3.2.2.4 | EKO11_1796 | -
Cytidylate kinase (CMP) | ATP + CMP <-> ADP + CDP | cytosol | 2.7.4.25, 2.7.4.14 | EKO11_2920 | -
Nucleoside-diphosphate kinase (ATP:CDP) | ATP + CDP <-> ADP + CTP | cytosol | 2.7.4.6 | EKO11_1215 or EKO11_3373 | -
Nucleoside-triphosphatase (CTP) | CTP + H2O -> CDP + H+ + Phosphate | cytosol | 3.6.1.5, 3.6.1.15 | EKO11_4148 | -
Ribonucleoside-diphosphate reductase (CDP) | CDP + Reduced thioredoxin -> DCDP + H2O + Oxidized thioredoxin | cytosol | 1.17.4.1 | ((EKO11_1527 and EKO11_1526) and EKO11_4576) or ((EKO11_1527 and EKO11_1526) and EKO11_1151) | -
Cytidylate kinase (dCMP) | ATP + DCMP <-> ADP + DCDP | cytosol | 2.7.4.13, 2.7.4.14, 2.7.4.25 | EKO11_2920 | -
Nucleoside-diphosphate kinase (ATP:dCDP) | ATP + DCDP <-> ADP + DCTP | cytosol | 2.7.4.6 | EKO11_3373 or EKO11_1215 | -
DCTP deaminase | DCTP + H2O + H+ -> DUTP + Ammonium | cytosol | 3.5.4.13 | EKO11_1728 | -
DUTP diphosphatase | DUTP + H2O -> DUMP + H+ + Diphosphate | cytosol | 3.6.1.-, 3.6.1.23, 3.6.1.9 | EKO11_0083 or EKO11_1513 | -
5'-nucleotidase (dUMP) | DUMP + H2O -> Deoxyuridine + Phosphate | cytosol | 3.1.3.5, 3.1.3.89 | EKO11_1474 or EKO11_1025 or EKO11_3941 | -
Deoxyuridine kinase (ATP:Deoxyuridine) | ATP + Deoxyuridine -> ADP + DUMP + H+ | cytosol | 2.7.1.145, 2.7.1.21 | EKO11_2614 | -
Thymidylate synthase | DUMP + 5,10-Methylenetetrahydrofolate -> 7,8-Dihydrofolate + DTMP | cytosol | 2.1.1.45 | EKO11_0914 | -
DTMP kinase | ATP + DTMP <-> ADP + DTDP | cytosol | 2.7.4.13, 2.7.4.12, 2.7.4.9 | EKO11_2736 | -
Nucleoside-diphosphate kinase (ATP:dTDP) | ATP + DTDP <-> ADP + DTTP | cytosol | 2.7.4.6 | EKO11_3373 or EKO11_1215 | -
Nucleoside triphosphate pyrophosphorylase (dttp) | DTTP + H2O -> DTMP + H+ + Diphosphate | cytosol | 3.6.1.19, 3.6.1.9 | EKO11_0987 or EKO11_1513 | -
5'-nucleotidase (dTMP) | DTMP + H2O -> Phosphate + Thymidine | cytosol | 3.1.3.35, 3.1.3.89, 3.1.3.5 | EKO11_1474 or EKO11_1025 or EKO11_3941 | -
Thymidine kinase (ATP:thymidine) | ATP + Thymidine -> ADP + DTMP + H+ | cytosol | 2.7.1.145, 2.7.1.21 | EKO11_2614 | -
Uridylate kinase (dUMP) | ATP + DUMP <-> ADP + DUDP | cytosol | 2.7.4.13, 2.7.4.4, 2.7.4.9 | EKO11_3747 | -
Nucleoside-diphosphate kinase (ATP:dUDP) | ATP + DUDP <-> ADP + DUTP | cytosol | 2.7.4.6 | EKO11_1215 or EKO11_3373 | -
Nucleoside triphosphate pyrophosphorylase (dctp) | DCTP + H2O -> DCMP + H+ + Diphosphate | cytosol | 3.6.1.9, 3.6.1.12, 3.6.1.65 | EKO11_0987 or EKO11_1513 or EKO11_2016 | -
5'-nucleotidase (dCMP) | DCMP + H2O -> Deoxycytidine + Phosphate | cytosol | 3.1.3.5, 3.1.3.89 | EKO11_1025 or EKO11_1474 | -
Deoxycytidine deaminase | Deoxycytidine + H2O + H+ -> Deoxyuridine + Ammonium | cytosol | 3.5.4.5 | EKO11_1612 | -
Ribonucleoside-diphosphate reductase (CDP) (glutaredoxin) | CDP + Glutaredoxin (reduced) -> DCDP + Glutaredoxin (oxidized) + H2O | cytosol | - | (EKO11_2987 and (EKO11_1096 and EKO11_1095)) or (EKO11_0110 and (EKO11_1096 and EKO11_1095)) or (EKO11_2120 and (EKO11_1096 and EKO11_1095)) or (EKO11_2769 and (EKO11_1096 and EKO11_1095)) | -
Nucleoside triphosphate pyrophosphorylase (ctp) | CTP + H2O -> CMP + H+ + Diphosphate | cytosol | 3.6.1.8, 3.6.1.9, 3.6.1.65 | EKO11_2016 or EKO11_0987 | -
Ribonucleoside-triphosphate reductase (CTP) (flavodoxin) | CTP + 2 Flavodoxin reduced + 2 H+ -> DCTP + 2 Flavodoxin semi oxidized + H2O | cytosol | - | (EKO11_3193 and EKO11_4391 and EKO11_4073 and EKO11_4074) or (EKO11_0836 and EKO11_4391 and EKO11_4073 and EKO11_4074) or (EKO11_3193 and EKO11_4073) or (EKO11_0836 and EKO11_4073) | -
Ap4A synthetase | 2 ATP + H+ -> P1,P4-Bis(5'-adenosyl) tetraphosphate + Diphosphate | cytosol | 2.7.7 | EKO11_0841 | -
Ap4A hydrolase | P1,P4-Bis(5'-adenosyl) tetraphosphate + H2O -> 2 ADP + 2 H+ | cytosol | 3.6.1.41 | EKO11_3863 | -
Ap5A hydrolase | P1,P5-Bis(5'-adenosyl) pentaphosphate + H2O -> ADP + ATP + 2 H+ | cytosol | 3.6.1.61 | EKO11_3863 | -
GTP amine hydrolysis (spontaneous) | GTP + H2O + H+ -> Ammonium + XTP | cytosol | - | none (spontaneous) | -
Nucleoside-triphosphatase (XTP) | H2O + XTP -> H+ + Phosphate + XDP | cytosol | 3.6.1 | EKO11_3919 | -
Nucleoside triphosphate pyrophosphorylase (xtp) | H2O + XTP -> H+ + Diphosphate + Xanthosine 5'-phosphate | cytosol | 3.6.1.66, 3.6.1.- | EKO11_0774 | -
Guanylate cyclase | GTP -> 3',5'-Cyclic GMP + Diphosphate | cytosol | 4.6.1.2, 4.6.1.1 | - | -
3',5'-cyclic-nucleotide phosphodiesterase | 3',5'-Cyclic GMP + H2O -> GMP + H+ | cytosol | 3.1.4.35, 3.1.4.17 | EKO11_2331 | -
Gp4G hydrolase | P1,P4-Bis(5'-guanosyl) tetraphosphate + H2O -> 2 GDP + 2 H+ | cytosol | - | EKO11_3863 | -
Nucleoside-diphosphate kinase (ATP:GDP) | ATP + GDP <-> ADP + GTP | cytosol | 2.7.4.6 | EKO11_3373 or EKO11_1215 | -
Nucleoside-diphosphate kinase (ATP:UDP) | ATP + UDP <-> ADP + UTP | cytosol | 2.7.4.6 | EKO11_3373 or EKO11_1215 | -
Nucleoside triphosphate pyrophosphorylase (utp) | H2O + UTP -> H+ + Diphosphate + UMP | cytosol | 3.6.1.8, 3.6.1.9 | EKO11_0987 | -
Ribonucleoside-triphosphate reductase (UTP) (flavodoxin) | 2 Flavodoxin reduced + 2 H+ + UTP -> DUTP + 2 Flavodoxin semi oxidized + H2O | cytosol | - | (EKO11_3193 and EKO11_4391 and EKO11_4073 and EKO11_4074) or (EKO11_0836 and EKO11_4391 and EKO11_4073 and EKO11_4074) or (EKO11_3193 and EKO11_4073) or (EKO11_0836 and EKO11_4073) | -
5'-nucleotidase (dIMP) (periplasm) | DIMP C10H12N4O7P + H2O -> Deoxyinosine + Phosphate | periplasm | - | EKO11_3367 or EKO11_4265 | -
5'-nucleotidase (dUMP) | DUMP + H2O -> Deoxyuridine + Phosphate | periplasm | 3.1.3.5, 3.1.3.89 | EKO11_3367 or EKO11_4265 | -
5'-nucleotidase (UMP) | H2O + UMP -> Phosphate + Uridine | periplasm | 3.1.3.5 | EKO11_3367 or EKO11_4265 | -
5'-nucleotidase (dCMP) | DCMP + H2O -> Deoxycytidine + Phosphate | periplasm | 3.1.3.5, 3.1.3.89 | EKO11_3367 or EKO11_4265 | -
5'-nucleotidase (CMP) | CMP + H2O -> Cytidine + Phosphate | cytosol | 3.1.3.5, 3.1.3.91 | EKO11_1025 | -
Cytidine deaminase | Cytidine + H2O + H+ -> Ammonium + Uridine | cytosol | 3.5.4.5 | EKO11_1612 | -
Cytidine kinase (GTP) | Cytidine + GTP -> CMP + GDP + H+ | cytosol | 2.7.1.48, 2.7.1.213 | EKO11_1727 | -
5'-nucleotidase (CMP) | CMP + H2O -> Cytidine + Phosphate | periplasm | 3.1.3.5, 3.1.3.91 | EKO11_3367 or EKO11_4265 | -
5'-nucleotidase (dTMP) | DTMP + H2O -> Phosphate + Thymidine | periplasm | 3.1.3.35, 3.1.3.89, 3.1.3.5 | EKO11_3367 or EKO11_4265 | -
5'-nucleotidase (dAMP) | DAMP + H2O -> Deoxyadenosine + Phosphate | periplasm | 3.1.3.5, 3.1.3.89 | EKO11_3367 or EKO11_4265 | -
5'-nucleotidase (AMP) | AMP + H2O -> Adenosine + Phosphate | cytosol | 3.1.3.5 | EKO11_1025 | -
Adenosine kinase | Adenosine + ATP -> ADP + AMP + H+ | cytosol | 2.7.1.74, 2.7.1.20 | EKO11_3373 | -
Adenosine deaminase | Adenosine + H2O + H+ -> Inosine + Ammonium | cytosol | 3.5.4.4 | EKO11_2153 | -
5'-nucleotidase (AMP) | AMP + H2O -> Adenosine + Phosphate | periplasm | 3.1.3.5 | EKO11_3367 or EKO11_4265 | -
5'-nucleotidase (dGMP) | DGMP + H2O -> Deoxyguanosine + Phosphate | periplasm | 3.1.3.5, 3.1.3.89 | EKO11_3367 or EKO11_4265 | -
5'-nucleotidase (GMP) | GMP + H2O -> Guanosine + Phosphate | periplasm | 3.1.3.5 | EKO11_3367 or EKO11_4265 | -
Nicotinate-nucleotide adenylyltransferase | ATP + H+ + Nicotinate D-ribonucleotide <-> Deamino-NAD+ + Diphosphate | cytosol | 2.7.7.18, 2.7.7.1 | EKO11_3227 | -
Nucleoside-triphosphatase (GTP) | GTP + H2O -> GDP + H+ + Phosphate | cytosol | 3.6.1.5, 3.6.5.5, 3.6.1.15, 3.6.5.3, 3.6.5.1, 3.6.5.2, 3.6.5.6, 3.6.5.4 | EKO11_4148 | -
Nucleoside-triphosphatase (GTP) (periplasm) | GTP + H2O -> GDP + H+ + Phosphate | periplasm | 3.6.1.5, 3.6.5.5, 3.6.1.15, 3.6.5.3, 3.6.5.1, 3.6.5.2, 3.6.5.6, 3.6.5.4 | EKO11_2850 | -
Nucleoside triphosphate pyrophosphorylase (gtp) | GTP + H2O -> GMP + H+ + Diphosphate | cytosol | 3.6.1.8, 3.6.1.-, 3.6.1.9 | EKO11_3815 or EKO11_0987 | -
Nucleoside triphosphate pyrophosphorylase (atp) | ATP + H2O -> AMP + H+ + Diphosphate | cytosol | 3.6.1.8, 3.6.1.9 | EKO11_0987 | -
Nucleoside triphosphate tripolyhydrolase | GTP + H2O -> Guanosine + Inorganic triphosphate | cytosol | - | EKO11_3756 | -
5'-nucleotidase (XMP) | H2O + Xanthosine 5'-phosphate -> Phosphate + Xanthosine | periplasm | 3.1.3.5 | EKO11_3367 or EKO11_4265 | -
5'-nucleotidase (IMP) | H2O + IMP -> Inosine + Phosphate | periplasm | 3.1.3.5, 3.1.3.99 | EKO11_3367 or EKO11_4265 | -
Ribonucleoside-diphosphate reductase (ADP) | ADP + Reduced thioredoxin -> DADP + H2O + Oxidized thioredoxin | cytosol | 1.17.4.1 | ((EKO11_1527 and EKO11_1526) and EKO11_1151) or ((EKO11_1527 and EKO11_1526) and EKO11_4576) | -
Deoxyadenylate kinase | ATP + DAMP <-> ADP + DADP | cytosol | 2.7.4.11, 2.7.4.13, 2.7.4.3 | EKO11_3373 | -
Nucleoside-diphosphate kinase (ATP:dADP) | ATP + DADP <-> ADP + DATP | cytosol | 2.7.4.6 | EKO11_3373 or EKO11_1215 | -
DATP amine hydrolysis (spontaneous) | DATP + H2O + H+ -> DITP(4-) + Ammonium | cytosol | - | none (spontaneous) | -
Nucleoside-triphosphatase (dITP) | DITP(4-) + H2O -> DIDP; 2'-deoxyinosine-5'-diphosphate(3-) + H+ + Phosphate | cytosol | - | EKO11_3919 | -
Nucleoside triphosphate pyrophosphorylase (ditp) | DITP(4-) + H2O -> DIMP C10H12N4O7P + H+ + Diphosphate | cytosol | 3.6.1.66, 3.6.1.- | EKO11_0774 | -
5'-nucleotidase (dIMP) | DIMP C10H12N4O7P + H2O -> Deoxyinosine + Phosphate | cytosol | - | EKO11_1474 or EKO11_1025 | -
Nucleoside triphosphate pyrophosphorylase (datp) | DATP + H2O -> DAMP + H+ + Diphosphate | cytosol | 3.6.1.19, 3.6.1.9 | EKO11_0987 or EKO11_1903 | -
5'-nucleotidase (dAMP) | DAMP + H2O -> Deoxyadenosine + Phosphate | cytosol | 3.1.3.5, 3.1.3.89 | EKO11_1474 or EKO11_1025 | -
Deoxyadenosine deaminase | Deoxyadenosine + H2O + H+ -> Deoxyinosine + Ammonium | cytosol | 3.5.4.4 | EKO11_2153 | -
Ribonucleoside-diphosphate reductase (ADP) (glutaredoxin) | ADP + Glutaredoxin (reduced) -> DADP + Glutaredoxin (oxidized) + H2O | cytosol | - | (EKO11_2769 and (EKO11_1096 and EKO11_1095)) or (EKO11_0110 and (EKO11_1096 and EKO11_1095)) or (EKO11_2120 and (EKO11_1096 and EKO11_1095)) or (EKO11_2987 and (EKO11_1096 and EKO11_1095)) | -
Ribonucleoside-diphosphate reductase (GDP) | GDP + Reduced thioredoxin -> DGDP + H2O + Oxidized thioredoxin | cytosol | 1.17.4.1 | ((EKO11_1527 and EKO11_1526) and EKO11_4576) or ((EKO11_1527 and EKO11_1526) and EKO11_1151) | -
Deoxyguanylate kinase (dGMP:ATP) | ATP + DGMP <-> ADP + DGDP | cytosol | 2.7.4.13, 2.7.4.12, 2.7.4.8 | EKO11_0075 | -
Nucleoside-diphosphate kinase (ATP:dGDP) | ATP + DGDP <-> ADP + DGTP | cytosol | 2.7.4.6 | EKO11_3373 or EKO11_1215 | -
Nucleoside triphosphate pyrophosphorylase (dgtp) | DGTP + H2O -> DGMP + H+ + Diphosphate | cytosol | 3.6.1.-, 3.6.1.19, 3.6.1.9 | EKO11_3815 or EKO11_0987 | -
5'-nucleotidase (dGMP) | DGMP + H2O -> Deoxyguanosine + Phosphate | cytosol | 3.1.3.5, 3.1.3.89 | EKO11_1474 or EKO11_1025 | -
Nucleoside triphosphate tripolyhydrolase | DGTP + H2O -> Deoxyguanosine + Inorganic triphosphate | cytosol | 3.1.5.1 | EKO11_3756 | -
Ribonucleoside-diphosphate reductase (GDP) (glutaredoxin) | GDP + Glutaredoxin (reduced) -> DGDP + Glutaredoxin (oxidized) + H2O | cytosol | - | (EKO11_2987 and (EKO11_1096 and EKO11_1095)) or (EKO11_0110 and (EKO11_1096 and EKO11_1095)) or (EKO11_2769 and (EKO11_1096 and EKO11_1095)) or (EKO11_2120 and (EKO11_1096 and EKO11_1095)) | -
Ribonucleoside-diphosphate reductase (UDP) | Reduced thioredoxin + UDP -> DUDP + H2O + Oxidized thioredoxin | cytosol | 1.17.4.1 | ((EKO11_1527 and EKO11_1526) and EKO11_4576) or ((EKO11_1527 and EKO11_1526) and EKO11_1151) | -
Ribonucleoside-diphosphate reductase (UDP) (glutaredoxin) | Glutaredoxin (reduced) + UDP -> DUDP + Glutaredoxin (oxidized) + H2O | cytosol | - | (EKO11_2987 and (EKO11_1096 and EKO11_1095)) or (EKO11_2769 and (EKO11_1096 and EKO11_1095)) or (EKO11_0110 and (EKO11_1096 and EKO11_1095)) or (EKO11_2120 and (EKO11_1096 and EKO11_1095)) | -
Ribonucleoside-triphosphate reductase (ATP) (flavodoxin) | ATP + 2 Flavodoxin reduced + 2 H+ -> DATP + 2 Flavodoxin semi oxidized + H2O | cytosol | - | (EKO11_3193 and EKO11_4391 and EKO11_4073 and EKO11_4074) or (EKO11_0836 and EKO11_4391 and EKO11_4073 and EKO11_4074) or (EKO11_3193 and EKO11_4073) or (EKO11_0836 and EKO11_4073) | -
Ribonucleoside-triphosphate reductase (GTP) (flavodoxin) | 2 Flavodoxin reduced + GTP + 2 H+ -> DGTP + 2 Flavodoxin semi oxidized + H2O | cytosol | - | (EKO11_3193 and EKO11_4391 and EKO11_4073 and EKO11_4074) or (EKO11_0836 and EKO11_4391 and EKO11_4073 and EKO11_4074) or (EKO11_3193 and EKO11_4073) or (EKO11_0836 and EKO11_4073) | -

Genes: EKO11_4095, EKO11_2821, EKO11_0038, EKO11_3373, EKO11_4553, EKO11_0348, EKO11_0684, EKO11_3378, EKO11_2153, EKO11_3505, EKO11_1796, EKO11_1728, EKO11_1612, EKO11_1727, EKO11_2920, EKO11_0075, EKO11_3863, EKO11_0841, EKO11_2736, EKO11_1607, EKO11_1608, EKO11_2614, EKO11_3932, EKO11_3930, EKO11_0083, EKO11_1513, EKO11_0848, EKO11_3569, EKO11_3791, EKO11_3370, EKO11_0865, EKO11_0864, EKO11_0863, EKO11_3883, EKO11_2822, EKO11_2270, EKO11_1215, EKO11_3367, EKO11_4265, EKO11_1025, EKO11_3941, EKO11_1474, EKO11_4148, EKO11_3919, EKO11_3227, EKO11_2850, EKO11_3815, EKO11_0987, EKO11_0774, EKO11_2016, EKO11_1903, EKO11_3756, EKO11_2331, EKO11_2820, EKO11_4526, EKO11_2818, EKO11_2823, EKO11_3193, EKO11_4391, EKO11_4073, EKO11_4074, EKO11_0836, EKO11_1527, EKO11_1526, EKO11_1151, EKO11_4576, EKO11_2769, EKO11_1096, EKO11_1095, EKO11_0110, EKO11_2120, EKO11_2987, EKO11_0914, EKO11_3747, EKO11_1236, EKO11_2819, xapA